iAM_Pv461: Biosynthesis of steroids: Terpenoid backbone synthesis
Organism: Plasmodium vivax Sal-1
1 reaction and 1 gene.
The model file names no subsystems; reactions are grouped by the subsystem or pathway that their identifiers have in BiGG, VMH, KEGG or MetaCyc, so a group may be only a fragment of its pathway.

- 2-C-methyl-D-erythritol 4-phosphate + CTP + H+ → 4-(cytidine 5'-diphospho)-2-C-methyl-D-erythritol + Diphosphate in the chloroplast. 2-C-methyl-D-erythritol 4-phosphate cytidylyltransferase (EC 2.7.7.60), encoded by PVX_081425.